Curated chemical-gene interactions, Comparative Toxicogenomics Database
Organism: Macaca fascicularis

Effects on cell and tissue processes:
- [Moxifloxacin inhibits the reaction [[Sodium Lactate co-treated with Pyruvates] results in increased gluconeogenesis]] which results in decreased abundance of the compound, in Hepatocytes, Cells, Cultured (PMID 32004540)

Compound: ribulose 5-phosphate (MeSH C031524)
